Reaction: NADH (MNXM10) + (9Z,12Z,15Z,18Z,21Z)-tetracosapentaenoyl-CoA (MNXM1104016) + H(+) (MNXM1) + O2 (MNXM735438) = (6Z,9Z,12Z,15Z,18Z,21Z)-tetracosahexaenoyl-CoA (MNXM1104667) + NAD(+) (MNXM8) + 2 H2O (WATER)
Mass and charge balanced.
Compounds:
- NADH (MNXM10; chebi:57945), C21H27N7O14P2, charge -2, SMILES NC(=O)C1=CN([C@@H]2O[C@H](COP(=O)([O-])OP(=O)([O-])OC[C@H]3O[C@@H](N4C=NC5=C4N=CN=C5N)[C@H](O)[C@@H]3O)[C@@H](O)[C@H]2O)C=CC1
- (9Z,12Z,15Z,18Z,21Z)-tetracosapentaenoyl-CoA (MNXM1104016; chebi:74083), C45H68N7O17P3S, charge -4, SMILES CC/C=C\C/C=C\C/C=C\C/C=C\C/C=C\CCCCCCCC(=O)SCCNC(=O)CCNC(=O)[C@H](O)C(C)(C)COP(=O)([O-])OP(=O)([O-])OC[C@H]1O[C@@H](N2C=NC3=C2N=CN=C3N)[C@H](O)[C@@H]1OP(=O)([O-])[O-]
- H(+) (MNXM1; mnx:PROTON), H, charge 1, SMILES [H+]
- O2 (MNXM735438; chebi:15379), O2, charge 0, SMILES O=O
- (6Z,9Z,12Z,15Z,18Z,21Z)-tetracosahexaenoyl-CoA (MNXM1104667; chebi:74086), C45H66N7O17P3S, charge -4, SMILES CC/C=C\C/C=C\C/C=C\C/C=C\C/C=C\C/C=C\CCCCC(=O)SCCNC(=O)CCNC(=O)[C@H](O)C(C)(C)COP(=O)([O-])OP(=O)([O-])OC[C@H]1O[C@@H](N2C=NC3=C2N=CN=C3N)[C@H](O)[C@@H]1OP(=O)([O-])[O-]
- NAD(+) (MNXM8; chebi:57540), C21H26N7O14P2, charge -1, SMILES NC(=O)C1=CC=C[N+]([C@@H]2O[C@H](COP(=O)([O-])OP(=O)([O-])OC[C@H]3O[C@@H](N4C=NC5=C4N=CN=C5N)[C@H](O)[C@@H]3O)[C@@H](O)[C@H]2O)=C1
- H2O (WATER; mnx:WATER), H2O, charge 0, SMILES [H]O[H]

The same reaction in each source database:
- BiGG: 2 H2O H2O + Nicotinamide adenine dinucleotide + Tetracosahexaenoyl coenzyme A = H+ + Nicotinamide adenine dinucleotide - reduced + O2 O2 + Tetracosapentaenoyl coenzyme A, n-3
- VMH: O2 + h + Nicotinamide adenine dinucleotide - reduced + tetracosapentaenoyl coenzyme A, n-3 => 2 Water + Nicotinamide adenine dinucleotide + tetracosahexaenoyl coenzyme A

Names: Fatty acyl-CoA desaturase (n-C24:5CoA -> n-C24:6CoA)

Source identifiers: BiGG DESAT24_1, VMH DESAT24_1
MetaNetX MNXR97254
